Sumf1 (MGI:MGI:1889844)
Organism: Mus musculus
Type: Gene Ontology causal activity model

Annotated activities:
- Sumf1 has identical protein binding; input Sumf1 [PMID 15962010]
- Sumf1 has protein binding; input Sumf2 [PMID 15962010]
- Sumf1 has protein binding; input Sgsh [PMID 15962010]
Other statements:
- Sumf1 (located in endoplasmic reticulum) [PMID 15962010]